Reaction: NADH + 4alpha-hydroxymethyl,4beta,14alpha-dimethyl-9beta,19-cyclo-5alpha-ergost-24(24(1))-en-3beta-ol + FERRICYTOCHROME-B5 + O2 = 4alpha-formyl,4beta,14alpha-dimethyl-9beta,19-cyclo-5alpha-ergost-24(24(1))-en-3beta-ol + FERROCYTOCHROME-B5 + NAD(+) + 2 H2O
Not balanced or not checked.
Compounds:
- NADH (MNXM10; chebi:57945), C21H27N7O14P2, charge -2, SMILES NC(=O)C1=CN([C@@H]2O[C@H](COP(=O)([O-])OP(=O)([O-])OC[C@H]3O[C@@H](N4C=NC5=C4N=CN=C5N)[C@H](O)[C@@H]3O)[C@@H](O)[C@H]2O)C=CC1
- 4alpha-hydroxymethyl,4beta,14alpha-dimethyl-9beta,19-cyclo-5alpha-ergost-24(24(1))-en-3beta-ol (MNXM726088; chebi:142917), C31H52O2, charge 0, SMILES C=C(CC[C@@H](C)[C@H]1CC[C@@]2(C)[C@@H]3CC[C@H]4[C@](C)(CO)[C@@H](O)CC[C@@]45C[C@@]35CC[C@]12C)C(C)C
- FERRICYTOCHROME-B5 (MNXM726595; seedM:cpd27029), C34H30FeN4O4*, charge -1, SMILES [*][Fe-]123N4C5=CC6=C(C=C)C(C)=C(C=C7C(C)=C(CCC(=O)[O-])C(=[N+]71)[CH+]C1=C(CCC(=O)[O-])C(C)=C(C=C4C(C=C)=C5C)N12)N63
- O2 (MNXM735438; chebi:15379), O2, charge 0, SMILES O=O
- 4alpha-formyl,4beta,14alpha-dimethyl-9beta,19-cyclo-5alpha-ergost-24(24(1))-en-3beta-ol (MNXM726077; chebi:142918), C31H50O2, charge 0, SMILES C=C(CC[C@@H](C)[C@H]1CC[C@@]2(C)[C@@H]3CC[C@H]4[C@](C)(C=O)[C@@H](O)CC[C@@]45C[C@@]35CC[C@]12C)C(C)C
- FERROCYTOCHROME-B5 (MNXM726613; seedM:cpd27031), C34H30FeN4O4*, charge -2, SMILES [*][Fe-2]123N4C5=CC6=C(C=C)C(C)=C(C=C7C(C)=C(CCC(=O)[O-])C(=[N+]71)[CH+]C1=C(CCC(=O)[O-])C(C)=C(C=C4C(C=C)=C5C)N12)N63
- NAD(+) (MNXM8; chebi:57540), C21H26N7O14P2, charge -1, SMILES NC(=O)C1=CC=C[N+]([C@@H]2O[C@H](COP(=O)([O-])OP(=O)([O-])OC[C@H]3O[C@@H](N4C=NC5=C4N=CN=C5N)[C@H](O)[C@@H]3O)[C@@H](O)[C@H]2O)=C1
- H2O (WATER; mnx:WATER), H2O, charge 0, SMILES [H]O[H]

The same reaction in each source database:
- ModelSEED: NADH + O2 + H+ + 4alpha-hydroxymethyl,4beta,14alpha-dimethyl-9beta,19-cyclo-5alpha-ergost-24(241)-en-3beta-ol + FERRICYTOCHROME-B5 = 2 H2O + NAD + 4alpha-formyl,4beta,14alpha-dimethyl-9beta,19-cyclo-5alpha-ergost-24(241)-en-3beta-ol + FERROCYTOCHROME-B5

Names: RXN-11925.c
EC numbers: 1.14.13.-
Source identifiers: ModelSEED rxn22236
MetaNetX MNXR176207
